tonantzitlolone
Type: natural product

Targets:
1. TRPC4 [TRPC4] (activator, activation; pEC50 6.9; human; PMID 29859013)
2. TRPC5 [TRPC5] (activator, activation; pEC50 7.1; human; PMID 29859013)